Automatic matches of the figure's words to Homo sapiens gene names (unchecked): MYD88, NRIP1, HMGA1, RAD23B, NUSAP1

Caption: CircRNAs regulate the MAPK signaling pathway through miRNAs in various cancer types
Paper: Crosstalk between circRNAs and the MAPK signaling pathway in cancer progression. Mohammad Zahedi, et al. Discov Oncol. 2026 Dec;17(NA). PMC13190883, F2
Pathway figure: Crosstalk between circRNAs and the MAPK signaling pathway in cancer progression
